Organism: Homo sapiens
Category: Metabolite Pathway / Drug Metabolism

## Reactions
1. Transport: Etoposide => Etoposide [Nucleus]; transporter: Canalicular multispecific organic anion transporter 2 (ABCC3), Multidrug resistance protein 1 (ABCB1)
2. Etoposide [Liver, Cytoplasm] + Water [Liver, Cytoplasm] + Adenosine triphosphate [Liver, Cytoplasm] => Etoposide [Extracellular Space] + Phosphate [Liver, Cytoplasm] + Adenosine diphosphate [Liver, Cytoplasm]; enzyme: Multidrug resistance protein 1 (ABCB1) in Cell Membrane, Canalicular multispecific organic anion transporter 2 (ABCC3) in Cell Membrane; EC 3.6.3.44
3. Uridine diphosphate glucuronic acid + Etoposide => Uridine 5'-diphosphate + Etoposide glucuronide; enzyme: UDP-glucuronosyltransferase 1-1 (SDF2L1, PDIA6, HSP90B1, PDIA4, DNAJB11, UGT1A1, HSPA5, HYOU1, PDIA2, PPIB, ERP29); EC 5.3.4.1; in Endoplasmic Reticulum Membrane
4. Etoposide => Etoposide ortho-quinone; enzyme: Prostaglandin G/H synthase 2 (PTGS2), Prostaglandin G/H synthase 1 (PTGS1); EC 1.14.99.1
5. Transport: Etoposide ortho-quinone [Cytoplasm] => Etoposide ortho-quinone [Extracellular Space]
6. NADH + Oxygen + Etoposide => Water + Etoposide catechol + Formaldehyde + NAD; enzyme: Cytochrome P450 3A4 (CYP3A4), Cytochrome P450 3A5 (CYP3A5); in Endoplasmic Reticulum Membrane
7. Transport: Etoposide catechol [Cytoplasm] => Etoposide catechol [Extracellular Space]
8. Etoposide catechol + NAD => NADH + Etoposide ortho-quinone; enzyme: Myeloperoxidase (MPO); EC 1.11.2.2; in Lysosomal Lumen

## Regulation
Inhibition (-): Etoposide ortho-quinone inhibition of DNA topoisomerase; DNA topoisomerase 2-beta (TOP2B) [Nucleus]; DNA topoisomerase 2-alpha (TOP2A) [Nucleus]; Etoposide ortho-quinone [Nucleus]
Inhibition (-): DNA topoisomerase 2-beta (TOP2B) [Nucleus]; Etoposide [Nucleus]; DNA topoisomerase 2-alpha (TOP2A) [Nucleus]; Etoposide inhibition of DNA topoisomerase
Inhibition (-): Etoposide catechol [Nucleus]; DNA topoisomerase 2-beta (TOP2B) [Nucleus]; Etoposide catechol inhibition of DNA topoisomerase; DNA topoisomerase 2-alpha (TOP2A) [Nucleus]

## Linked pathways
Oxidative DNA Damage (Cell Death) via Etoposide ortho-quinone; Etoposide inhibition of DNA topoisomerase; Etoposide ortho-quinone inhibition of DNA topoisomerase; Etoposide catechol inhibition of DNA topoisomerase

## Proteins
Cytochrome P450 3A4 (CYP3A4, P08684); Cytochrome P450 3A5 (CYP3A5, P20815); Myeloperoxidase (MPO, P05164); UDP-glucuronosyltransferase 1-1 (UGT1A1, P22309); Prostaglandin G/H synthase 1 (PTGS1, P23219); Prostaglandin G/H synthase 2 (PTGS2, P35354); DnaJ homolog subfamily B member 11 (DNAJB11, Q9UBS4); HSP90B1 protein (HSP90B1, Q96GW1); Stromal cell-derived factor 2-like protein 1 (SDF2L1, Q9HCN8); Endoplasmic reticulum resident protein 29 (ERP29, P30040); Protein disulfide-isomerase A4 (PDIA4, P13667); Protein disulfide-isomerase A6 (PDIA6, Q15084); Peptidyl-prolyl cis-trans isomerase B (PPIB, P23284); HYOU1 protein (HYOU1, Q6IN67); Protein disulfide-isomerase A2 (PDIA2, Q13087); 78 kDa glucose-regulated protein (HSPA5, P11021); DNA topoisomerase 2-beta (TOP2B, Q02880); DNA topoisomerase 2-alpha (TOP2A, P11388); Canalicular multispecific organic anion transporter 2 (ABCC3, O15438); Multidrug resistance protein 1 (ABCB1, P08183)

## Metabolites
Adenosine diphosphate; Adenosine triphosphate; Etoposide; Etoposide catechol; Etoposide glucuronide; Etoposide ortho-quinone; Formaldehyde; NAD; NADH; Oxygen; Phosphate; Uridine 5'-diphosphate; Uridine diphosphate glucuronic acid; Water

## Description
Etoposide is a medication commonly sold as Vepesid, or Etopophos. It is a type of chemotherapy. It is used to treat many types of cancers, including nonlymphocytic leukemia and testicular cancer. Etoposide is semisynthetic and a derivative of the podophyllotoxins which is an epipodophyllotoxin. This substance is found in the root of the American Mayapple plant. The way this substance works is by inhibiting topoisomerase II, which inhibits DNA synthesis. This breaks the catalytic cycle of topoisomerase II, and after a while overwhelms the cell. This can cause a death pathway, killing the cancer cell. Etoposide is administered by a doctor, through intravenous infusion.

## References
PMID 3006680, PMID 3047665, PMID 9381984, PMID 17166655, PMID 2512924, PMID 1907252, PMID 1734857, PMID 8181472, PMID 8473346, PMID 1380156, PMID 15618713, PMID 2876781, PMID 1967175, PMID 9813153, PMID 9738950, PMID 9827529, PMID 2845399, PMID 8393377, PMID 9795238, PMID 1333583, PMID 8383537, PMID 2556712, PMID 29706351

Pathway: Etoposide Metabolism Pathway (SMP0000601, PW000577)